KNL1 (cancer susceptibility candidate 5)
Signalling relations curated in SPIKE. Organism: Homo sapiens.

- Interacts with: PPP1CA (Y2H) [PMID 15231748]; ZWINT (Y2H) [PMID 17145710]